Ortholog: KSHV G-protein coupled receptor
KEGG ortholog K21667
Symbol: vGPCR

Pathways
- Viral protein interaction with cytokine and cytokine receptor (map04061)
- Kaposi sarcoma-associated herpesvirus infection (map05167)
- Viral carcinogenesis (map05203)

Networks
- Kaposi sarcoma-associated herpesvirus (KSHV) (nt06164)
- CXCR signaling (cancer) (nt06224)
- Chemokine signaling (nt06533)
- KSHV vGPCR to GNB/G-ERK signaling pathway (N00157)
- KSHV vGPCR to GNB/G-PI3K-AKT signaling pathway (N00158)
- KSHV vGPCR to GNB/G-PI3K-JNK signaling pathway (N00178)

Functional classification
- KEGG Orthology (KO) > Brite Hierarchies > Viral protein families > Viral proteins
- Viral proteins > dsDNA viruses > Kaposi's sarcoma-associated herpesvirus (Human herpesvirus 8)
- Viral network perturbations [br03223.html] > Cytokine-cytokine receptor interaction

References
- Cesarman E et al. Kaposi's sarcoma-associated herpesvirus contains G protein-coupled receptor and cyclin D homologs which are expressed in Kaposi's sarcoma and malignant lymphoma. J Virol 70:8218-23 (1996) PMID:8892957
